favipiravir
Macaca fascicularis, Comparative Toxicogenomics Database, MeSH C462182

Effects on cell and tissue processes:
- favipiravir results in decreased viral release from host cell (PMID 29584730)
- favipiravir results in decreased viral RNA genome replication (PMID 29584730)
